Acetyl-CoA biosynthesis in Borreliella burgdorferi (strain ZS7) (Borrelia burgdorferi)

Class: Metabolic intermediate biosynthesis

Sub-pathway: acetyl-CoA from acetate
Step 1 of 2: Acetate kinase, gene ackA (BbuZS7_0641), UniProt B7J2I0, EC 2.7.2.1
  acetate + ATP = acetyl phosphate + ADP [RHEA:11352]
  Cofactors: Mg(2+), Mn(2+)
  Location: Cytoplasm
  Evidence for the pathway: by sequence model
